MNXR206748: reaction in the MetaNetX namespace

Reaction: 18E-20-oxo-20-CoA-LTB4 (MNXM734421) + H2O (WATER) = 20-CoA-20-oxo-18R-hydroxyleucotriene B4 (MNXM734694)
Mass and charge balanced.
Compounds:
- 18E-20-oxo-20-CoA-LTB4 (MNXM734421; hmdb:HMDB0012609), C41H62N7O21P3S, charge 0, SMILES CC(C)(COP(=O)(O)OP(=O)(O)OCC1OC(N2C=NC3=C2N=CN=C3N)C(O)C1OP(=O)(O)O)C(O)C(=O)NCCC(=O)NCCSC(=O)C=CCCC=CCC(O)C=CC=CC=CC(O)CCCC(=O)O
- H2O (WATER; mnx:WATER), H2O, charge 0, SMILES [H]O[H]
- 20-CoA-20-oxo-18R-hydroxyleucotriene B4 (MNXM734694; hmdb:HMDB0012631), C41H64N7O22P3S, charge 0, SMILES CC(C)(COP(=O)(O)OP(=O)(O)OCC1OC(N2C=NC3=C2N=CN=C3N)C(O)C1OP(=O)(O)O)C(O)C(=O)NCCC(=O)NCCSC(=O)CC(O)CCC=CCC(O)C=CC=CC=CC(O)CCCC(=O)O

The same reaction in each source database:
- VMH RE3563M: Water + 18E-20-oxo-20-CoA-LTB4 => 20-CoA-20-oxo-18R-hydroxyleucotriene B4
- VMH RE3563X: Water + 18E-20-oxo-20-CoA-LTB4 => 20-CoA-20-oxo-18R-hydroxyleucotriene B4
